Reaction: Coenzyme A + Acetoacetyl-S-(11-methoxymethyl)pantetheine <-> Acetyl-CoA + Acetyl-S-(11-methoxymethyl)pantetheine (SABIO-RK)
MetaNetX Reaction: MNXR130088

Zoogloea ramigera: acetyl-CoA C-acetyltransferase (EC 2.3.1.9).
  Coenzyme A + Acetoacetyl-S-(11-methoxymethyl)pantetheine => Acetyl-CoA + Acetyl-S-(11-methoxymethyl)pantetheine; recombinant; pH 8.1; Vmax 0.0081 mol s^-1 g^-1, Km(Acetoacetyl-S-(11-methoxymethyl)pantetheine) 0.00012 M, kcat/Km(Acetoacetyl-S-(11-methoxymethyl)pantetheine) 2.9e+06 M^-1 s^-1, kcat 353 s^-1